Automatic matches of the figure's words to Homo sapiens gene names (unchecked): C4BPA, PRNP, PRDX2, ABCB6, CARD14, ERCC8, CSH1, HSPA9, FASTK, FOXD3-AS1, PSMA1, PSMA2, PSMA3, PSMA4, PSMA5, PSMA6, PSMA7, PSMA8, PSMB1, PSMB10, PSMB2, PSMB3, PSMB4, PSMB5, PSMB6, PSMB7, PSMB8, PSMB9, PSMC1, PSMC2, PSMC3, PSMC4, PSMC5, PSMC6, PSMD1, PSMD10, PSMD11, PSMD12, PSMD13, PSMD14, PSMD2, PSMD3, PSMD4, PSMD5, PSMD6, PSMD7, PSMD8, PSMD9, PSME1, PSME2, PSME3, PSMF1, SEM1, USP5

Caption: Fig. 7. Possible actions of CsA on PrP metabolism. (A) The influence of CsA on PrP metabolism. (i) In the absence of CsA, ∼90% of nascent PrP molecules in the ER gain their native conformation (stage 1) and are exported to the secretory pathway (stage 2, filled diamonds). ER cyclophilins (presumably cypB) may play a role in normal PrP folding, perhaps through their PPIase activity. PrP chains that fail to fold properly (horizontal triangles) are directed to degradation via the ERAD machinery. In the course of ERAD, these misfolded PrP molecules are dislocated into the cytosol (stage 4) and are degraded by proteasomes (stage 5). Degradation is inhibited by ALLN. (ii) The action of CsA is likely to be manifold and may target several of the normal metabolic steps outlined above. (a) By inhibiting the PPIase activity of cyclophilins, CsA may interfere with stage 1, perhaps by hampering the rescue of a minority of PrP molecules with cis X-Pro peptide bonds (see text and panel B). As a result, specific CsA-induced PrP molecules are formed (filled triangles). The CsA-induced PrP are likely to include non-native X-Pro isomers. (b) CsA could also act on some spontaneously misfolded PrP molecules (horizontal triangles) and convert them into CsA-induced species (stage 3, filled triangles). In either case, the CsA-induced species (filled triangles) are dislocated into the cytosol (stage 4). However, in contrast to the normally misfolded species, they escape proteasomal degradation and accumulate in aggresomes (stage 6). We envisage two mechanisms whereby CsA-induced PrP could avoid proteasomes. First, they might form tight aggregates at the exit of the sec61p dislocon, and these deposits may be unresolvable by the cytosolic chaperone system in the absence of cyclophilin activity. Another possibility is that these species cannot be unfolded to permit proteasomal degradation, perhaps because correcting their aberrant X-Pro bonds requires cytosolic cyclophilins, which are inhibited by CsA. (B) Model for the generation of misfolded PrP by wtPrP and by the P102L and P105L mutants. Upper panel: in all cases the majority of both wild-type and mutant (P102L and P105L) PrP is formed with predominantly trans X-Pro (or trans X-Leu) peptide bonds (which are energetically favored). Lower panel: (i) in untreated cells expressing wtPrP, the small minority of nascent PrP with cis X-Pro bonds is corrected to trans by ER cyclophilins and adopts a native conformation (filled diamonds); (ii) when cells expressing wtPrP are exposed to CsA, the cis-containing PrP molecules fail to be rescued and they misfold and adopt prion-like biochemical properties (panel A, filled triangle); (iii) a very small minority of mutant P→L-PrP molecules is formed with aberrant cis X-Leu bonds (at positions 102 or 105, depending on the mutant). Since cyclophilins fail to correct these molecules, they misfold into prion-like PrP. These molecules are normally degraded, hence ALLN is needed to enable their accumulation in aggresomes. Because spontaneous cis X-Leu bonds (in the mutants) are less probable than their cis X-Pro counterpart (in wtPrP), this model predicts that less prion-like PrP will be generated in (iii) than in (ii).
Paper: Scrapie-like prion protein accumulates in aggresomes of cyclosporin A-treated cells. Ehud Cohen, et al. EMBO J. 2003 Feb 3;22(3):404-417. PMC140730, F7a
Pathway figure: Scrapie-like prion protein accumulates in aggresomes of cyclosporin A-treated cells
